Pathway figure: TNFA in Cerebral Ischemia: Another Stroke Against You?
Paper: TNFα in Cerebral Ischemia: Another Stroke Against You?. Heather M. Wilkins, et al. J Neurochem. 2015 Feb;132(4):369-372. PMC4339020, F1
Text mining of the figure suggests these Homo sapiens genes: TRADD, FADD, BID, CASP8, BAX
Text mining of the figure suggests these Mus musculus genes: Tradd, Fadd, Bid, Casp8, Bax

Caption: Within the ischemic penumbra of a stroke, increasing TNFα levels may activate TNF-R1 by causing it to form a trimer on the plasma membrane (PM). An intracellular protein complex then forms consisting of TRADD, TRAF2/5, RIP1, and cIAPs (also referred to as complex I). Complex I recruits additional proteins (FADD, RIP3, and procaspase 8). If the inactive procaspase 8 (PRO-CASP8) is cleaved to active caspase 8 (CASP 8) by this new complex (complex II), it can process BID to its active truncated form (tBid). tBID causes BAX to oligomerize and form pores in the outer membranes of mitochondria (MITO), which in conjunction with depolarization of the mitochondrial membrane potential facilitates the release of cytochrome c (CYT C) to the cytosol. In the cytosol, cytochrome c can initiate terminal apoptotic cascades.
